Organism: Rhodopseudomonas palustris (strain BisA53)

Sub-pathway: heme A from heme O
Step 1 of 1: Heme A synthase, gene ctaA (RPE_2849), UniProt Q07MP8, EC 1.17.99.9
  Fe(II)-heme o + 2 A + H2O => Fe(II)-heme a + 2 AH2 [RHEA:63388]
  Cofactors: heme b
  Location: Cell membrane; Multi-pass membrane protein
  Evidence for the pathway: by sequence model

Pathway: heme A biosynthesis (porphyrin-containing compound metabolism) in Rhodopseudomonas palustris (strain BisA53).
